Organism: Homo sapiens
Category: Metabolite Pathway / Drug Action

Summary
Lovastatin (also known as Mevacor or Mevinolin) is a statin drug (hydroxymethylglutaryl-coenzyme A (HMG-CoA) reductase inhibitors) that can be used for lowering cholesterol, treating hypercholesterolemia and preventing myocardial infarction and stroke. Lovastatin is produced by fermentation of Aspergillus terreus. HMG-CoA catalyzes the conversion of HMG-CoA to mevalonic acid, the rate-limiting step of cholesterol biosynthesis. Lovastatin, like simvastin, is a prodrug. These prodrugs are converted to their active form by in vivo hydrolysis of the lactone ring. The hydrolyzed lactone ring resembles the tetrahedral reaction intermediate produced by HMG-CoA reductase and the bicyclic portions of these compounds bind to the coenzyme A site of the enzyme. The active drug concentrates in the liver during first-pass circulation. Cholesterol biosynthesis accounts for approximately 80% of cholesterol in the body; thus, inhibiting this process can significantly lower cholesterol levels.

Reactions and transport
1. 2 Acetyl-CoA <=> Acetoacetyl-CoA + Coenzyme A; enzyme: Acetyl-CoA acetyltransferase, cytosolic (ACAT2); EC 2.3.1.9; in Cytoplasm
2. Water + Acetoacetyl-CoA + Acetyl-CoA => 3-Hydroxy-3-methylglutaryl-CoA + Coenzyme A; in Cytoplasm
3. 3-Hydroxy-3-methylglutaryl-CoA + NADPH => NADP + Mevalonic acid + Coenzyme A; enzyme: 3-hydroxy-3-methylglutaryl-coenzyme A reductase (HMGCR); EC 1.1.1.34; in Endoplasmic Reticulum
4. Adenosine triphosphate + Mevalonic acid => Mevalonic acid-5P + Adenosine diphosphate; enzyme: Mevalonate kinase (MVK); EC 2.7.1.36; in Cytoplasm
5. Adenosine triphosphate + Mevalonic acid-5P => (S)-5-Diphosphomevalonic acid + Adenosine diphosphate; enzyme: Phosphomevalonate kinase (PMVK); EC 2.7.4.2; in Peroxisome
6. Adenosine triphosphate + (S)-5-Diphosphomevalonic acid => Carbon dioxide + Isopentenyl pyrophosphate + Adenosine diphosphate + Phosphate; enzyme: Diphosphomevalonate decarboxylase (MVD); EC 4.1.1.33; in Cytoplasm
7. Isopentenyl pyrophosphate <=> Dimethylallylpyrophosphate; enzyme: Isopentenyl-diphosphate Delta-isomerase 1 (IDI1); EC 5.3.3.2; in Peroxisome
8. Dimethylallylpyrophosphate + Isopentenyl pyrophosphate => Geranyl-PP + Pyrophosphate; enzyme: Farnesyl pyrophosphate synthase (FDPS), Geranylgeranyl pyrophosphate synthase (GGPS1); in Cytoplasm
9. Isopentenyl pyrophosphate + Geranyl-PP => Farnesyl pyrophosphate + Pyrophosphate; enzyme: Geranylgeranyl pyrophosphate synthase (GGPS1), Farnesyl pyrophosphate synthase (FDPS); in Cytoplasm
10. 2 Farnesyl pyrophosphate + NADPH => Squalene + 2 Pyrophosphate + NADP; enzyme: Squalene synthase (FDFT1); EC 2.5.1.21; in Endoplasmic Reticulum Membrane
11. Oxygen + Squalene + NADPH => Water + (S)-2,3-Epoxysqualene + NADP; enzyme: Squalene monooxygenase (SQLE); EC 1.14.13.132; in Endoplasmic Reticulum Membrane
12. (S)-2,3-Epoxysqualene => Lanosterol; enzyme: Lanosterol synthase (LSS); EC 5.4.99.7; in Cytoplasm
13. Lanosterol + NADPH <=> 24,25-Dihydrolanosterol + NADP; enzyme: Delta(24)-sterol reductase (DHCR24); EC 1.3.1.72; in Endoplasmic Reticulum Membrane
14. Lanosterol + 3 Oxygen + 3 NADPH => 4 Water + Formic acid + 4,4-Dimethylcholesta-8,14,24-trienol + 3 NADP; enzyme: Lanosterol 14-alpha demethylase (CYP51A1); EC 1.14.13.70; in Endoplasmic Reticulum Membrane
15. NADPH + 4,4-Dimethylcholesta-8,14,24-trienol => 4,4-Dimethyl-5a-cholesta-8,24-dien-3-b-ol + NADP; enzyme: Delta(14)-sterol reductase (TM7SF2); EC 1.3.1.70; in Endoplasmic Reticulum Membrane
16. 4,4-Dimethyl-5a-cholesta-8,24-dien-3-b-ol + 3 Oxygen + 3 NADPH => 4 Water + 4a-Methylzymosterol-4-carboxylic acid + 3 NADP; enzyme: Methylsterol monooxygenase 1 (MSMO1); EC 1.14.13.72; in Endoplasmic Reticulum Membrane
17. 4a-Methylzymosterol-4-carboxylic acid + NADP => Carbon dioxide + NADPH + 3-Keto-4-methylzymosterol; enzyme: Sterol-4-alpha-carboxylate 3-dehydrogenase, decarboxylating (NSDHL); EC 1.1.1.170; in Endoplasmic Reticulum Membrane
18. NADPH + 3-Keto-4-methylzymosterol => 4a-Methylzymosterol + NADP; enzyme: 3-keto-steroid reductase (HSD17B7); in Endoplasmic Reticulum Membrane
19. 4a-Methylzymosterol => Zymosterol intermediate 2; spontaneous; in Cytoplasm
20. Zymosterol intermediate 2 + NADPH => 5a-Cholest-8-en-3b-ol + NADP; enzyme: Delta(24)-sterol reductase (DHCR24); EC 1.3.1.72; in Endoplasmic Reticulum Membrane
21. Zymosterol intermediate 2 => 5a-Cholesta-7,24-dien-3b-ol; enzyme: 3-beta-hydroxysteroid-Delta(8),Delta(7)-isomerase (EBP); EC 5.3.3.5; in Endoplasmic Reticulum Membrane
22. 5a-Cholesta-7,24-dien-3b-ol + NADPH <=> Lathosterol + NADP; enzyme: Delta(24)-sterol reductase (DHCR24); EC 1.3.1.72; in Endoplasmic Reticulum Membrane
23. Oxygen + Lathosterol + NADPH <=> 2 Water + 7-Dehydrocholesterol + NADP; enzyme: Lathosterol oxidase (SC5D); EC 1.14.21.6; in Endoplasmic Reticulum Membrane
24. 7-Dehydrocholesterol => Vitamin D3; spontaneous; in Cytoplasm
25. 7-Dehydrocholesterol => 8-Dehydrocholesterol; spontaneous; in Cytoplasm
26. NADPH + 7-Dehydrocholesterol => Cholesterol + NADP; enzyme: 3-beta-hydroxysteroid-Delta(8),Delta(7)-isomerase (EBP); EC 5.3.3.5; in Endoplasmic Reticulum Membrane
27. Cholesterol + Fatty acid => Water + Cholesterol Ester; enzyme: Sterol O-acyltransferase 1 (SOAT1) in Peroxisome, Lysosomal acid lipase/cholesteryl ester hydrolase (LIPA); EC 3.1.1.13; in Lysosome
28. Lathosterol => 5a-Cholest-8-en-3b-ol; enzyme: 3-beta-hydroxysteroid-Delta(8),Delta(7)-isomerase (EBP); EC 5.3.3.5; in Endoplasmic Reticulum Membrane
29. 5a-Cholesta-7,24-dien-3b-ol => 7-Dehydrodesmosterol; in Cytoplasm
30. 7-Dehydrodesmosterol + NADPH <=> 7-Dehydrocholesterol + NADP; enzyme: Delta(24)-sterol reductase (DHCR24); EC 1.3.1.72; in Endoplasmic Reticulum Membrane
31. 7-Dehydrodesmosterol => Desmosterol; in Cytoplasm
32. Desmosterol + NADPH <=> Cholesterol + NADP; enzyme: Delta(24)-sterol reductase (DHCR24); EC 1.3.1.72; in Endoplasmic Reticulum Membrane
33. 4,4-Dimethyl-5a-cholesta-8,24-dien-3-b-ol + NADPH => 4,4-Dimethyl-5a-cholesta-8-en-3b-ol + NADP; enzyme: Delta(24)-sterol reductase (DHCR24); EC 1.3.1.72; in Endoplasmic Reticulum Membrane

Regulation
Inhibition (-): Lovastatin [Endoplasmic Reticulum]; 3-hydroxy-3-methylglutaryl-coenzyme A reductase (HMGCR) [Endoplasmic Reticulum]; Lovastatin inhibition of 3-hydroxy-3-methylglutaryl-coenzyme A reductase

Linked pathways
Butyrate Metabolism (SMP0000073) via Acetoacetyl-CoA; Valine, Leucine, and Isoleucine Degradation (SMP0000032) via Acetyl-CoA; Bile Acid Biosynthesis (SMP0000035) via Cholesterol; Fatty Acid Metabolism (SMP0000051) via Acetyl-CoA; Tryptophan Metabolism (SMP0000063) via Acetyl-CoA; Pyruvate Metabolism (SMP0000060) via Acetoacetyl-CoA, Acetyl-CoA; Lovastatin inhibition of 3-hydroxy-3-methylglutaryl-coenzyme A reductase; Steroidogenesis (SMP0000130) via Cholesterol

Proteins
Squalene monooxygenase (SQLE, Q14534); Lysosomal acid lipase/cholesteryl ester hydrolase (LIPA, P38571); Sterol O-acyltransferase 1 (SOAT1, P35610); Acetyl-CoA acetyltransferase, cytosolic (ACAT2, Q9BWD1); Lanosterol 14-alpha demethylase (CYP51A1, Q16850); Sterol-4-alpha-carboxylate 3-dehydrogenase, decarboxylating (NSDHL, Q15738); Squalene synthase (FDFT1, P37268); Methylsterol monooxygenase 1 (MSMO1, Q15800); Delta(14)-sterol reductase (TM7SF2, O76062); Lathosterol oxidase (SC5D, O75845); Lanosterol synthase (LSS, P48449); 3-keto-steroid reductase (HSD17B7, P56937); Farnesyl pyrophosphate synthase (FDPS, P14324); Geranylgeranyl pyrophosphate synthase (GGPS1, O95749); Mevalonate kinase (MVK, Q03426); Isopentenyl-diphosphate Delta-isomerase 1 (IDI1, Q13907); 3-beta-hydroxysteroid-Delta(8),Delta(7)-isomerase (EBP, Q15125); Delta(24)-sterol reductase (DHCR24, Q15392); Phosphomevalonate kinase (PMVK, Q15126); Diphosphomevalonate decarboxylase (MVD, P53602); 3-hydroxy-3-methylglutaryl-coenzyme A reductase (HMGCR, P04035)

Metabolites
(S)-2,3-Epoxysqualene; (S)-5-Diphosphomevalonic acid; 24,25-Dihydrolanosterol; 3-Hydroxy-3-methylglutaryl-CoA; 3-Keto-4-methylzymosterol; 4,4-Dimethyl-5a-cholesta-8,24-dien-3-b-ol; 4,4-Dimethyl-5a-cholesta-8-en-3b-ol; 4,4-Dimethylcholesta-8,14,24-trienol; 4a-Methylzymosterol; 4a-Methylzymosterol-4-carboxylic acid; 5a-Cholest-8-en-3b-ol; 5a-Cholesta-7,24-dien-3b-ol; 7-Dehydrocholesterol; 7-Dehydrodesmosterol; 8-Dehydrocholesterol; Acetoacetyl-CoA; Acetyl-CoA; Adenosine diphosphate; Adenosine triphosphate; Carbon dioxide; Cholesterol; Cholesterol Ester; Coenzyme A; Desmosterol; Dimethylallylpyrophosphate; Farnesyl pyrophosphate; Fatty acid; Formic acid; Geranyl-PP; Isopentenyl pyrophosphate; Lanosterol; Lathosterol; Lovastatin; Mevalonic acid; Mevalonic acid-5P; NADP; NADPH; Oxygen; Phosphate; Pyrophosphate; Squalene; Vitamin D3; Water; Zymosterol intermediate 2

References
PMID 12590887, PMID 22989091, PMID 2991281, PMID 14702039, PMID 7911016, PMID 14574404, PMID 1358203, PMID 7913309

Pathway: Lovastatin Action Pathway (SMP0000099, PW000269)